# FruR - Pseudomonadaceae

Organism: Pseudomonadaceae
Source: RegPrecise 3
Regulator type: Transcription factor
Regulation mode: repressor
Genomes: Azotobacter vinelandii AvOP (4 genes); Pseudomonas putida KT2440 (4 genes); Pseudomonas aeruginosa PAO1 (4 genes); Pseudomonas fluorescens Pf-5 (4 genes); Pseudomonas syringae pv. tomato str. DC3000 (4 genes); Pseudomonas stutzeri A1501 (4 genes); Pseudomonas entomophila L48 (4 genes); Pseudomonas mendocina ymp (4 genes)
Most common sites: GCTGAAACGTTTAATC, GATTAAACGTTTCAGC, GATTAAACGATTCAGC, GCTGAATCGTTTAATC, GCTGAAACGTTTCAGC, AGTGAAACGATTCAGC

Regulated gene orthologs, most conserved first:
- fruB (Fructose-specific phosphocarrier protein HPr (EC 2.7.1.69) / PTS system, fructose-specific IIA component (EC 2.7.1.69)): 8 of 8 genomes (Avin_12190, PP0793, PA3562, PFL_0859, PSPTO0954, PST_0988, PSEEN0932, Pmen_0786)
- fruK (1-phosphofructokinase (EC 2.7.1.56)): 8 of 8 genomes (Avin_12200, PP0794, PA3561, PFL_0860, PSPTO0955, PST_0989, PSEEN0933, Pmen_0787)
- fruA (PTS system, fructose-specific IIB component (EC 2.7.1.69) / PTS system, fructose-specific IIC component (EC 2.7.1.69)): 8 of 8 genomes (Avin_12210, PP0795, PA3560, PFL_0861, PSPTO0956, PST_0990, PSEEN0934, Pmen_0788)
- fruR (Fructose operon transcriptional regulator FruR, LacI family): 8 of 8 genomes (Avin_12180, PP0792, PA3563, PFL_0858, PSPTO0953, PST_0987, PSEEN0931, Pmen_0785)

Biological process: Fructose utilization
Effector: Fructose-1-phosphate; Fructose-1,6-diphosphate
Regulator family: LacI
